calcium in Faecalibacterium prausnitzii
Subsystem of OptFlux repository model iFap484, a genome-scale metabolic model of Faecalibacterium prausnitzii. It holds 2 reactions and 1 gene.

- Sodium_Na [extraorganism] + Calcium_Ca [cytosol] <=> Sodium_Na [cytosol] + Calcium_Ca [extraorganism]. calcium / sodium antiporter (1:1), encoded by FAEPRAA2165_01854.
- Calcium_Ca [boundary] <=> Calcium_Ca [extraorganism]. calcium (Ca+2) transport via diffusion (extracellular to periplasm) (EC 3.6.3.8), encoded by FAEPRAA2165_01854.